(-)-Lariciresinol
KEGG compound C20454

[Properties]
  Formula: C20H24O6
  Exact mass: 360.1573
  Mol weight: 360.40

[Reactions]
  (-)-Lariciresinol + NADP+ <=> (-)-Pinoresinol + NADPH + H+ (R10227, EC 1.23.1.3)
  (+)-Secoisolariciresinol + NADP+ <=> (-)-Lariciresinol + NADPH + H+ (R10228, EC 1.23.1.4)

[Pathways]
  Biosynthesis of various plant secondary metabolites (map00999)
  Biosynthesis of secondary metabolites (map01110)

[Classification]
  Phytochemical compounds > Phenylpropanoids > Lignans > Lignans

[Comment]
  (+)-Lariciresinol

[Cross-references]
  PubChem: 163312191
  PDB-CCD: GFR[PDBj]
